Preparation of Dihydrothieno- and Dihydrofuranopyrimidines
Recent Syntheses of PI3K/Akt/mTOR Signaling Pathway Inhibitors. Mark E. Welker, et al. Bioorg Med Chem. ;21(14):4063-4091. PMC3711139, F4

Candidate Homo sapiens genes, from OCR of the figure and alias matching: XS, BOC, AR
Candidate Mus musculus genes, from OCR of the figure and alias matching: Boc, Ar, oh
